# ELOC
Organism: Homo sapiens
Modification: phosphorylation
Protein name: Elongin-C

Substrates and sites (the sources may list a subunit or partner of the modifying enzyme):
H1-1: Ser183 [SIGNOR; PMID 20551309]